Secreted T
Toxoplasma Effectors Targeting Host Signaling and Transcription. Mohamed-Ali Hakimi, et al. Clin Microbiol Rev. 2017 Jul;30(3):615-645. PMC5475222, FIG 2

Secreted T. gondii effectors from dense granules transform host cell signaling pathways. After invasion of the host cell, T. gondii uses a large variety of effector proteins originating from dense granule organelles to manipulate host signaling pathways and gene expression. Some of these proteins translocate to the host nucleus (TgIST, GRA24, and GRA16), while others localize to the PV membrane (GRA15) or only partially interact with the host cell cytosol while residing in the PV (GRA6). Present in all T. gondii type stains, the dense granule protein TgIST globally blocks the interferon (IFN) response by the recruitment of the Mi-2/NuRD repressor complex to STAT1 binding sites in promoter regions of responsive genes. GRA24 bypasses the classical MAPK phosphorylation cascades by forming a complex with p38α, which is able to activate transcription factors such as EGR1 and c-Fos. GRA16 shuttles to the host nucleus while bound to a high-molecular-weight complex, including PP2A-B55 and HAUSP, to control p53 levels. In type 2 strains, GRA15 activates the NF-κB pathway by the activation of TRAF6, which subsequently activates IKK, leading to the phosphorylation and degradation of IκB. GRA6 has a vacuole-restricted location, and its cytosolic region interacts with CAMLG to activate calcineurin and stimulate the transcription factor NFAT4.

Candidate Homo sapiens genes, from OCR of the figure and alias matching: TRAF6, CAMLG, CXCL2, ADA, MBD3, MTA1, EGR1, STAT1, MDM2
